Assessment of pulmonary infectious disease treatment with Mongolian medicine formulae based on data mining, network pharmacology and molecular docking
Assessment of pulmonary infectious disease treatment with Mongolian medicine formulae based on data mining, network pharmacology and molecular docking. Baochang Zhou, et al. Chin Herb Med. 2022 Jul;14(3):432-448. PMC9476772, F10

IL-17 signaling pathway. CGMs may further regulate IL-17 signaling pathway by affecting IL6, PTGS2, TNF, JUN, CXCL8, MMP9 and other targets to achieve anti-inflammatory purposes.

Candidate Homo sapiens genes, from OCR of the figure and alias matching: RELA, KY, TAM, APP, AN, MMP13
